MetaCyc pathway: dTDP-6-deoxy-α-D-allose biosynthesis

4 reactions in ModelSEED biochemistry, ordered through shared intermediates.

1. rxn01675 | dTTP:alpha-D-glucose-1-phosphate thymidylyltransferase | H+ + Glucose-1-phosphate + TTP <=> PPi + dTDPglucose | EC 2.7.7.24; dG'0 0.2 +/- 0.0 kcal/mol (openTECR)
2. rxn01997 | dTDPglucose 4,6-hydro-lyase | dTDPglucose => H2O + dTDP-4-oxo-6-deoxy-D-glucose | EC 4.2.1.46; dG'0 -9.4 +/- 0.8 kcal/mol (eQuilibrator)
3. rxn04299 | R06437 | dTDP-4-oxo-6-deoxy-D-glucose <=> dTDP-4-oxo-6-deoxy-D-allose | EC 5.1.3.27; dG'0 -3.0 +/- 0.5 kcal/mol (eQuilibrator)
4. rxn40699 | unnamed reaction | dTDP-6-deoxy-D-allose + NAD-P-OR-NOP <=> H+ + dTDP-4-oxo-6-deoxy-D-allose + NADH-P-OR-NOP | EC 1.1.1.364

Classes: dTDP-sugar Biosynthesis; Sugar Nucleotide Biosynthesis; Sugar Biosynthesis; Carbohydrate Biosynthesis

Contains: dTDP-L-rhamnose biosynthesis